Reaction: geranylgeranyl diphosphate (MNXM1102545) + H2O (WATER) = diphosphate (MNXM11) + (13E)-labda-7,13-dien-15-ol (MNXM3388)
Mass and charge balanced.
Compounds:
- geranylgeranyl diphosphate (MNXM1102545; chebi:57533), C20H33O7P2, charge -3, SMILES CC(C)=CCCC(C)=CCCC(C)=CCCC(C)=CCOP(=O)([O-])OP(=O)([O-])[O-]
- H2O (WATER; mnx:WATER), H2O, charge 0, SMILES [H]O[H]
- diphosphate (MNXM11; chebi:33019), HO7P2, charge -3, SMILES [H]OP(=O)([O-])OP(=O)([O-])[O-]
- (13E)-labda-7,13-dien-15-ol (MNXM3388; chebi:63683), C20H34O, charge 0, SMILES CC1=CC[C@H]2C(C)(C)CCC[C@]2(C)[C@H]1CC/C(C)=C/CO

The same reaction in each source database:
- Rhea: geranylgeranyl diphosphate + H2O = (13E)-labda-7,13-dien-15-ol + diphosphate

Names: (13E)-labda-7,13-dien-15-ol synthase
EC numbers: 3.1.7.10 ((13E)-labda-7,13-dien-15-ol synthase)
Source identifiers: Rhea 32075
MetaNetX MNXR166750
